# SNF2L-RSF1 complex

Organism: Homo sapiens

## Subunits
Remodeling and spacing factor 1 (RSF1, UniProt Q96T23). Required for assembly of regular nucleosome arrays by the RSF chromatin-remodeling complex. Facilitates transcription of hepatitis B virus (HBV) genes by the pX transcription activator. In case of infection by HBV, together with pX, it represses TNF-alpha induced NF-kappa-B transcription activation. Represses transcription when artificially recruited to chromatin by fusion to a heterogeneous DNA binding domain.
Probable global transcription activator SNF2L1 (SMARCA1, UniProt P28370), EC 3.6.4.-. Energy-transducing component of NURF (nucleosome-remodeling factor) and CERF (CECR2-containing-remodeling factor) complexes. Both complexes facilitate the perturbation of chromatin structure in an ATP-dependent manner. Potentiates neurite outgrowth. May be involved in brain development by regulating En-1 and En-2 expression. May be involved in the development of luteal cells.